ceramide (Homo sapiens): relations recorded in HumanCyc
Pathway Commons derived these pairs by rule from the database's reactions. Any PMIDs belong to those reactions, and may not test the pair.

ceramide is produced from sphingomyelin d18:1(1+).
ceramide is used to produce 1,2-diacyl-sn-glycerol; N-acylsphingosine 1-phosphate; fatty acid; sphingoid base(1+); sphingomyelin d18:1(1+).
ceramide reacts with 1,2-diacyl-sn-glycero-3-phosphocholine(1+).